unm_swuv3a (ZFIN:ZDB-GENE-150729-6)
GO-CAM causal activity model. Organism: Danio rerio.

Annotated activities:
- ZDB-GENE-150729-6 acts causally upstream of or within digestive tract development [mutant phenotype: PMID 25824031]
- ZDB-GENE-150729-6 acts causally upstream of or within liver development [mutant phenotype: PMID 25824031]